Possible Homo sapiens genes, matched automatically to the figure's text: IL6, IL1A, IL1B, TNF

Caption: Comparison of the humoral and neuronal hypotheses for fever induction. According to the humoral hypothesis of fever induction, the pyrogenic cytokines IL-1, IL-6, and TNF-α gain access to the hypothalamus via fenestrations in the blood–brain barrier in the circumventricular organs or via active transport mechanisms mediated by the cells surrounding the hypothalamus. A key feature of the humoral hypothesis is that the pyrogenic cytokines activate the febrile response indirectly by inducing local endothelial cells or microglial cells to secrete prostaglandin E2 (PGE2). The PGE2 then acts via PGE receptor 3 to initiate a neuronal response that regulates the body temperature. According to the neuronal hypothesis, C5a stimulates PGE2 production in the liver and signaling to the hypothalamus occurs via a neural pathway mediated by the vagus nerve and the nucleus tractus solitarius.” [Reproduced with permission from ref. (Copyright 2008, J Clin Invest).]
Paper: Modulation of postoperative cognitive decline via blockade of inflammatory cytokines outside the brain. Lawrence Steinman. Proc Natl Acad Sci U S A. 2010 Nov 30;107(48):20595-20596. PMC2996451, Fig. 1
Pathway figure: Comparison of the humoral and neuronal hypotheses for fever induction
